Pathway: L-methionine biosynthesis via de novo pathway
Organism: Salmonella heidelberg (strain SL476)

Class: Amino-acid biosynthesis

Sub-pathway: L-methionine from L-homocysteine (MetE route)
Step 1 of 1: 5-methyltetrahydropteroyltriglutamate--homocysteine methyltransferase, gene metE (SeHA_C4291), UniProt B4TBQ7, EC 2.1.1.14
  5-methyltetrahydropteroyltri-L-glutamate + L-homocysteine = tetrahydropteroyltri-L-glutamate + L-methionine [RHEA:21196]
  Cofactors: Zn(2+)
  Evidence for the pathway: by sequence model

Sub-pathway: O-succinyl-L-homoserine from L-homoserine
Step 1 of 1: Homoserine O-succinyltransferase, gene metAS (SeHA_C4515), UniProt B4TDF7, EC 2.3.1.46
  L-homoserine + succinyl-CoA = O-succinyl-L-homoserine + CoA [RHEA:22008]
  Location: Cytoplasm
  Evidence for the pathway: by sequence model
